Level of organisation: Molecular
Cell type: hepatocyte
Component: process peroxisome proliferator activated receptor signaling pathway (GO:0035357), object peroxisome proliferator-activated receptor gamma (PR:000013058), action decreased
Upstream events: peroxisome proliferator activated receptor promoter demethylation; activation of CCAAT/enhancer-binding protein alpha
Downstream events: increased adipogenesis; Increased, adipogenesis; Increased, secretion of local growth factors; Inhibition, Nuclear factor kappa B (NF-kB)

Name: Activation of specific nuclear receptors, PPAR-gamma activation
Key event 1028, AOP-Wiki

Part of:
- Epigenetic modification of PPARG leading to adipogenesis (AOP 72, as key event)
- PPARgamma activation leading to sarcomas in rats, mice, and hamsters (AOP 163, as molecular initiating event)
- PPARgamma activation leads to a diminished vaccine response (AOP 618, as molecular initiating event)